Cell division protein FtsZ (ftsZ, UniProt P0A9A6)

Organism: Escherichia coli K-12
Copies in the complex: 2

Function
Essential cell division protein that forms a contractile ring structure (Z ring) at the future cell division site. The regulation of the ring assembly controls the timing and the location of cell division. One of the functions of the FtsZ ring is to recruit other cell division proteins to the septum to produce a new cell wall between the dividing cells. Binds GTP and shows GTPase activity. Polymerization and bundle formation is enhanced by CbeA.

Reactions it takes part in
Cell division protein FtsZ => Cell division protein FtsZ